Type: protein
Organism: Homo sapiens

Curated causal relations that act on it:
- SELE (E-selectin) up-regulates [this protein] (indirect).
  Evidence (PMID 23994464; Homo sapiens, neutrophil): This deceleration is due to the expression of E-selectins on the inflamed endothelium which provides increased number of binding sites for PSGL-1 and also triggers an intermediate-affinity conformational state of the beta2-integrin LFA-1 on neutrophils.
- JAK2 (Tyrosine-protein kinase JAK2) up-regulates the activity of [this protein] by phosphorylation.
  Evidence (PMID 25624455; Homo sapiens): PTKs of the JAK and SRC families have a regulatory role in LFA-1 affinity triggering, with JAKs showing a positive role (3), whereas SRCs possibly have a negative role.
- PTPRG (Receptor-type tyrosine-protein phosphatase gamma) down-regulates the activity of [this protein] (indirect).
  Evidence (PMID 25624455; Homo sapiens): PTPRG activation inhibits chemoattractantinduced LFA-1 affinity triggering and mediated adhesion in human primary monocytes. we show that PTPRG is a novel negative regulator of LFA-1 high-affinity-state triggering and mediated arrest by chemoattractants in human primary monocytes. Notably, PTKs of the JAK and SRC families have a regulatory role in LFA-1 affinity triggering, with JAKs showing a positive role (3), whereas SRCs possibly have a negative role (37). In our context, SRC appears inhibited by PTPRG activation (Table I), thus making it unlikely that the antiadhesive effect of PTPRG is mediated by SRC activation.
- SRC (Proto-oncogene tyrosine-protein kinase Src) down-regulates the activity of [this protein] by phosphorylation.
  Evidence (PMID 25624455; Homo sapiens): PTKs of the JAK and SRC families have a regulatory role in LFA-1 affinity triggering, with JAKs showing a positive role (3), whereas SRCs possibly have a negative role.

Regulated entity: ITGAL
Identifier: P20701
Protein name: Integrin alpha-L